Regulon: NifA regulon
Organism: Mesorhizobium loti MAFF303099
Source: RegPrecise 3
Regulator type: Transcription factor
Regulation mode: activator
Size: 29 genes in 10 operons
Method: comparative genomics reconstruction; positions are relative to the first gene's start codon
Biological process: Nitrogen fixation
Regulator family: Fis
Regulator locus tag: mll5857, mll5837
Regulog: NifA - Rhizobiales

Regulated operons:
Operon ahpC1
  Sites: GGTCCGACTTCCGACA at -482 (score 4.1); TGTCCAGCTTCGGACA at -462 (score 3.9)
  ahpC1 (mll5873): Alkyl hydroperoxide reductase protein (EC 1.6.4.-)
Operon cpxP-cpxR
  Site: TGTCAAATCCGCATCA at -331 (score 3.6)
  cpxP (mlr6364): Cytochrome P450 protein CpxP
  cpxR (mlr6365): Putative cytochrome P450 hydroxylase
Operon mlr5875-cpxA
  Site: TGTCATGTCCGGGACA at -154 (score 4)
  mlr5875: Hypothetical protein
  cpxA (mlr5876): Cytochrome P450 monooxygenase protein
Operon PF05082-fdxB-nifQ
  Sites: TGTCCAATTCACGACA at -459 (score 4.2); CGTCGCCAAATCGACA at -217 (score 4.2)
  PF05082 (msr5868): Conserved hypothetical protein, probably related to nitrogen fixation protein
  fdxB (mlr5869): Nitrogenase specific ferredoxin III protein FdxB
  nifQ (mlr5871): Nitrogenase FeMo-cofactor synthesis molybdenum delivery protein NifQ
Operon ompW
  Sites: TGTCGGATCTTCGACG at -194 (score 4.6); AGTCGGACATGAGACA at -177 (score 4.3)
  ompW (mll6127): Outer membrane protein W precursor
Operon nifB-fdxN-nifZ-nifT
  Site: TGTCGGCGACCTGACA at -156 (score 5.1)
  nifB (mll5855): Nitrogenase FeMo-cofactor synthesis FeS core scaffold and assembly protein NifB
  fdxN (msl8750): 4Fe-4S ferredoxin, nitrogenase-associated
  nifZ (mll5854): Nitrogen fixation protein NifZ
  nifT (msl5852): Nitrogen fixation protein NifT
Operon fixB-fixA-fixC-fixX-nifA
  Site: TGTCGAAAAGCCGACA at -161 (score 5.2)
  fixB (mll5862): Electron transfer flavoprotein, beta subunit
  fixA (mll5861): Electron transfer flavoprotein, alpha subunit
  fixC (mll5860): Electron-transferring-flavoprotein dehydrogenase
  fixX (msl5859): Ferredoxin-like protein, FixX
  nifA (mll5857): Nitrogen fixation transcriptional regulator NifA, Fis family
Operon iscN-frxA
  Sites: TGTCCGACATCCGACA at -133 (score 4.8); TGTTGGATGTGAGACA at -115 (score 4.6)
  iscN (mll5942): Fe-S cofactor nitrogenase synthesis protein IscN
  frxA (mll5941): 2(4Fe-4S) ferredoxin in Nif regulon, iron-sulfur compound bisynthesis
Operon nifH-nifD-nifK-nifE-nifN-nifX-PF03270
  Site: TGTCAGGGCCGCTACA at -207 (score 4.3)
  nifH (mlr5905): Nitrogenase (molybdenum-iron) reductase and maturation protein NifH
  nifD (mlr5906): Nitrogenase (molybdenum-iron) alpha chain (EC 1.18.6.1)
  nifK (mlr5907): Nitrogenase (molybdenum-iron) beta chain (EC 1.18.6.1)
  nifE (mlr5908): Nitrogenase FeMo-cofactor scaffold and assembly protein NifE
  nifN (mlr5909): Nitrogenase FeMo-cofactor scaffold and assembly protein NifN
  nifX (mlr5911): Nitrogenase FeMo-cofactor carrier protein NifX
  PF03270 (mlr5912): Conserved hypothetical protein, probably related to nitrogen fixation protein
Operon PF05082-fdxB
  Site: GGTCGGCGATGTGACT at -77 (score 3.6)
  PF05082 (msr5928): Conserved hypothetical protein, probably related to nitrogen fixation protein
  fdxB (mlr5930): Nitrogenase specific ferredoxin III protein FdxB
